Reaction: Reduced glutathione + Enzyme-Glutathione-Phosphate-Spermidine complex <-> Enzyme-Glutathione-Phosphate-Spermidine-Glutathione-complex (SABIO-RK)

Trypanosoma brucei: trypanothione synthase (EC 6.3.1.9), tryS (Q8IEX1). Source: Dissecting the catalytic mechanism of Trypanosoma brucei trypanothione synthetase by kinetic analysis and computational modeling (PMID 23814051).
  Reduced glutathione + Enzyme-Glutathione-Phosphate-Spermidine complex => Enzyme-Glutathione-Phosphate-Spermidine-Glutathione-complex